Riboflavin biosynthesis in Methanococcus maripaludis (strain C7 / ATCC BAA-1331)

Class: Cofactor biosynthesis

Member: 2-amino-5-formylamino-6-ribosylaminopyrimidin-4(3H)-one 5'-monophosphate deformylase, gene arfB (MmarC7_0980), UniProt A6VHX1, EC 3.5.1.102
  2-amino-5-formylamino-6-(5-phospho-D-ribosylamino)pyrimidin-4(3H)-one + H2O = 2,5-diamino-6-(1-D-ribosylamino)pyrimidin-4(3H)-one 5'-phosphate + formate + H(+) [RHEA:27282]
  Cofactors: Fe(2+), Zn(2+)
  Function: Catalyzes the hydrolysis of the formamide of 2-amino-5-formylamino-6-ribosylamino-4(3H)-pyrimidinone 5'-monophosphate (FAPy) to form 2,5-diamino-6-ribosylamino-4(3H)-pyrimidinone 5'-phosphate (APy).
  Evidence for the pathway: by sequence model

Sub-pathway: riboflavin from 2-hydroxy-3-oxobutyl phosphate and 5-amino-6-(D-ribitylamino)uracil
Step 1 of 2: 6,7-dimethyl-8-ribityllumazine synthase, gene ribH (MmarC7_1047), UniProt A6VI37, EC 2.5.1.78
  (2S)-2-hydroxy-3-oxobutyl phosphate + 5-amino-6-(D-ribitylamino)uracil = 6,7-dimethyl-8-(1-D-ribityl)lumazine + phosphate + 2 H2O + H(+) [RHEA:26152]
  Function: Catalyzes the formation of 6,7-dimethyl-8-ribityllumazine by condensation of 5-amino-6-(D-ribitylamino)uracil with 3,4-dihydroxy-2-butanone 4-phosphate. This is the penultimate step in the biosynthesis of riboflavin.
  Evidence for the pathway: by sequence model
